7 reactions in ModelSEED biochemistry, ordered through shared intermediates.

1. H2O + Mycolipanoyl-MSL3 <=> H+ + ACP + Mycolipanoic-Acids
  unnamed reaction, rxn46495
2. ATP + CoA + Mycolipanoic-Acids <=> PPi + AMP + Mycolipanoyl-CoA
  unnamed reaction, rxn44145
3. O2 + Donor-H2 + Mycolipanoyl-CoA <=> 2 H2O + Acceptor + Mycolipenyl-CoA
  unnamed reaction, rxn42161; EC 1.14.19.M9
4. Mycolipenyl-CoA + CPD-18702 <=> CoA + CPD-18565
  unnamed reaction, rxn46966; EC 2.3.1.cy
5. 4 CPD-18565 <=> CPD-18567 + 3 CPD-18702
  unnamed reaction, rxn40574; EC 2.3.1.M11
6. TRHL + Long-Chain-Acyl-CoAs <=> CoA + CPD-18702
  unnamed reaction, rxn47006
7. 6 NADPH + 6 H+ + 3 D-methylmalonyl-CoA + ACP + Long-Chain-Acyl-CoAs <=> 3 H2O + 6 NADP + 4 CoA + 3 CO2
  unnamed reaction, rxn47719

These steps belong to the MetaCyc pathway polyacyltrehalose biosynthesis.
Classes: Glycolipid Biosynthesis; Fatty Acid and Lipid Biosynthesis